Protein complexes predicted from mass spectrometry experiments, hu.MAP 3.0, confidence level 1 of 6 (1 is the highest)
Organism: Homo sapiens

Complex 04920.1: IQSEC2, APBA2
Complex 04921.1: RSPH4A, RSPH1
Complex 04922.1: PALM3, CD69
Complex 04923.1: UBE2S, LRRC3B
Complex 04924.1: DRICH1, ZNF852
Complex 04925.1: TTL, SPMAP2
Complex 04926.1: GCAT, FASTKD3, COQ8B
Complex 04927.1: GSTT2B, SPDL1
Complex 04928.1: PDE4B, DISC1
Complex 04929.1: BICD2, BICD1
Complex 04930.1: KCNAB2, KCNAB1
Complex 04931.1: RRM1, FBXO48, RRM2B, HROB
Complex 04932.1: DDX39A, KIF1C, ZC3H11A, SARNP, THOC5, DDX39B, THOC7, ALYREF, THOC6, THOC2, THOC1, THOC3, FYTTD1, POLDIP3
Complex 04933.1: AGRP, TK1, CRIP1
Complex 04934.1: BTF3, NACA, BTF3L4, NACA2
Complex 04935.1: INSR, HSD11B1, HSD17B2
Complex 04936.1: ARHGEF10, EPHB2
Complex 04937.1: COL4A2, PLOD1
Complex 04938.1: NR0B2, UAP1, ATPSCKMT, RFK
Complex 04939.1: BST1, IMMP1L
Complex 04940.1: MATN4, MATN1
Complex 04941.1: MACROH2A1, H3-7, H2BW1
Complex 04942.1: ARMC10, LHFPL5
Complex 04943.1: SHTN1, KIF20B
Complex 04944.1: RAB9A, SPHK2
Complex 04945.1: ZNF30, ZNF383
Complex 04946.1: DCTN6, DCTN3, ACTR1B, ACTR1A, DCTN2, DCTN1, DCTN5, PDGFD, DEFB127, CPVL, ACTR10, DCTN4
Complex 04947.1: ST8SIA3, DCT, GLB1L2, ITPRIP
Complex 04948.1: TULP1, TULP3, GNL1, TUB, RNF138, LYSMD1
Complex 04949.1: PDLIM1, HORMAD2
Complex 04950.1: CALB1, GRIPAP1
Complex 04951.1: LGI1, ADAM22
Complex 04952.1: INO80E, TEFM
Complex 04953.1: SULT1C4, ARHGAP4, CEP85, TXNRD3, AVL9, ARHGEF4
Complex 04954.1: PIM3, SDCBP2
Complex 04955.1: KIF2A, TSNAX
Complex 04956.1: CD28, OR56B4
Complex 04957.1: ANGPT2, HECTD3
Complex 04958.1: CALU, RCN2, RCN1, PTRH1
Complex 04959.1: SURF6, SRBD1, KRI1
